glucosylglycerate biosynthesis I (MetaCyc pathway)

2 reactions in ModelSEED biochemistry, ordered through shared intermediates.

1. 3-Phosphoglycerate + GDP-glucose <=> GDP + H+ + 2-O-(alpha-D-Glucopyranosyl)-3-phospho-D-glycerate
  RXN-12038.c, rxn22339; EC 2.4.1.-, 2.4.1.266
2. H2O + 2-O-(alpha-D-Glucopyranosyl)-3-phospho-D-glycerate => Phosphate + 2-O-(alpha-D-Glucopyranosyl)-D-glycerate
  alpha-D-glucosyl-3-phospho-D-glycerate phosphohydrolase, rxn16507; EC 3.1.3.85; dG'0 -3.5 +/- 1.5 kcal/mol (dGPredictor)

Classes: Glucosylglycerate Biosynthesis; Organic Solute Biosynthesis; Metabolic Regulator Biosynthesis